Regulator: U2AF1 (U2 small nuclear RNA auxiliary factor 1)
Species: Homo sapiens
Database: CollecTRI2
Regulator class: other regulator or complex
Content: signed links from curated resources and from text mining of abstracts (ExTRI2); counts in brackets are statements of an increase or a decrease

Repressed targets (1):
- TP53 (tumor protein p53): SIGNOR (0 up, 3 down); PMID 31144421
